Kinetic measurements of one enzymatic reaction
Streptococcus pyogenes: streptopain (EC 3.4.22.10), speB (P0C0J0). Source: Substrate specificity of the streptococcal cysteine protease (PMID 11553627).
  - forward direction
  values for wildtype, pH 7.0: kcat/Km(2-Aminobenzoyl-LIKAG-3-nitrotyrosine) 3.3e+05 M^-1 s^-1

Reaction: 2-Aminobenzoyl-LIKAG-3-nitrotyrosine + H2O <-> 2-Aminobenzoyl-LIK + AG-3-nitrotyrosine (SABIO-RK)